Reaction: acetyl-CoA (MNXM1104266) + methanediamine (MNXM12746) = CoA (MNXM727276) + N-Acetyldiamine (MNXM735866)
Not balanced or not checked.
Compounds:
- acetyl-CoA (MNXM1104266; chebi:57288), C23H34N7O17P3S, charge -4, SMILES CC(=O)SCCNC(=O)CCNC(=O)[C@H](O)C(C)(C)COP(=O)([O-])OP(=O)([O-])OC[C@H]1O[C@@H](N2C=NC3=C2N=CN=C3N)[C@H](O)[C@@H]1OP(=O)([O-])[O-]
- methanediamine (MNXM12746; chebi:35413), CH6N2, charge 0, SMILES [H]N([H])C([H])([H])N([H])[H]
- CoA (MNXM727276; chebi:57287), C21H32N7O16P3S, charge -4, SMILES CC(C)(COP(=O)([O-])OP(=O)([O-])OC[C@H]1O[C@@H](N2C=NC3=C2N=CN=C3N)[C@H](O)[C@@H]1OP(=O)([O-])[O-])[C@@H](O)C(=O)NCCC(=O)NCCS
- N-Acetyldiamine (MNXM735866; seedM:cpd01546)

The same reaction in each source database:
- ModelSEED: Acetyl-CoA + Alkane-alpha,omega-diamine = CoA + N-Acetyldiamine

Names: Acetyl-CoA:alkane-alpha,omega-diamine N-acetyltransferase; R03910; diamine N-acetyltransferase
EC numbers: 2.3.1.57 (diamine N-acetyltransferase)
Source identifiers: ModelSEED rxn06523
MetaNetX MNXR142204
